Organism: not recorded
EC: 1.14.13.38

Reactions catalysed
Anhydrotetracycline + Oxygen + NADPH + Hydrogen Ion <=> 5a,11a-Dehydrotetracycline + NADP + Water
5a,11a-Dehydrotetracycline + NADPH + Hydrogen Ion + Oxygen <=> 5a,11a-Dehydrooxytetracycline + NADP + Water

Enzyme or complex: FAD_binding_3 domain-containing protein (B6264_18535)